AGXT2 (Homo sapiens): relations recorded in Recon X
Pathway Commons derived these pairs by rule from the database's reactions. Any PMIDs belong to those reactions, and may not test the pair.

AGXT2 catalyses a step that follows the step catalysed by ALDH4A1 [PMID 454616, 2088925, 9038835, 9783918, 15240345, 15663181]; CTPS1 [PMID 1296212, 3003500, 4762917, 4797019, 4822504, 5059882 and 4 more]; CTPS2 [PMID 1296212, 3003500, 4762917, 4797019, 4822504, 5059882 and 4 more]; NAGS [PMID 9038835, 9783918, 12459178, 12594532, 15240345].
AGXT2 catalyses a step that precedes the step catalysed by ALAS1 [PMID 1939222, 2095458, 2158891, 2263504, 9038835, 9783918 and 3 more]; ALAS2 [PMID 1939222, 2095458, 2158891, 2263504, 9038835, 9783918 and 3 more]; ALDH4A1 [PMID 454616, 2088925, 9038835, 9783918, 15240345, 15663181]; AMT [PMID 9038835, 9783918, 15240345, 15355973]; CTPS1 [PMID 1296212, 3003500, 4762917, 4797019, 4822504, 5059882 and 4 more]; CTPS2 [PMID 1296212, 3003500, 4762917, 4797019, 4822504, 5059882 and 4 more]; DLD [PMID 2158891, 9038835, 9783918, 12372595, 12651851, 15240345 and 4 more]; ENTPD1 [PMID 7592562, 9038835, 9783918, 15240345]; ENTPD3 [PMID 7592562, 9038835, 9783918, 15240345]; ENTPD8 [PMID 7592562, 9038835, 9783918, 15240345]; GCAT [PMID 2263504, 9038835, 9783918, 10712613, 15240345, 20018850]; GCSH [PMID 9038835, 9783918, 15240345, 15355973]; GLDC [PMID 1959641, 1993704, 2025283, 2158891, 9038835, 9783918 and 3 more]; GLYAT [PMID 657530, 931988, 2158891, 3705620, 3707752, 7802672 and 7 more]; LDHA [PMID 9038835, 9783918, 9927705, 11276087, 15240345, 15987839 and 1 more]; PC [PMID 2158891, 4826475, 6548474, 9038835, 9585002, 9783918 and 8 more]; PDHA1 [PMID 2158891, 9038835, 9783918, 12372595, 12651851, 15240345 and 3 more]; PDHA2 [PMID 2158891, 9038835, 9783918, 12372595, 12651851, 15240345 and 3 more]; PDHB [PMID 2158891, 9038835, 9783918, 12372595, 12651851, 15240345 and 3 more]; PDHX [PMID 2158891, 9038835, 9783918, 12372595, 12651851, 15240345 and 3 more]; SHMT2 [PMID 2158891, 8505317, 8611185, 8999870, 9038835, 9783918 and 3 more].
AGXT2 controls consumption of L-alanine [PMID 9038835, 9783918, 15240345]; glyoxylate [PMID 2158891, 9038835, 9783918, 15240345, 20018850].
AGXT2 controls production of glycine [PMID 9038835, 9783918, 15240345]; pyruvate [PMID 2158891, 9038835, 9783918, 15240345, 20018850].